Curated chemical-gene interactions, Comparative Toxicogenomics Database
Organism: Anopheles gambiae

The compound results in increased expression of mRNA:
- ABCA3, ALP2, CPR75, DDX5, GSTD3, NPC2, ODC1, RPL9, TF, VANIN-LIKE (PMID 26471037)

The compound results in decreased expression of mRNA:
- ABCG1, CPR16, NPC1, PDH (PMID 26471037)

Compound: Ivermectin (MeSH D007559)
